Text mining of the figure suggests these Homo sapiens genes: LDHA, ALDOC, PGK1, MMP9, MMP2, ZEB1, VIM, NANOG, IK

Caption: Schematic diagram as summary of the present investigation. Short-term hypoxia leads to the stabilization of HIF-1α, targeting the metabolism-related genes, such as PGK1, ALDOC and LDHA, to adapt to the hypoxic environment. The prolonged hypoxia is more sophisticated. Firstly, this hypoxia induces HAF. On the one hand, the induced HAF contributes to the degradation of IκB in an unknown way, leading to the activation of NF-κB pathway, which can be inhibited by PDTC resulting in the increase of target genes, such as HIF-1α, HIF-2α and HIF-β. On the other hand, HAF leads to the degradation of HIF-1α directly. The combination of the two aspects result in the switch of HIF-1α to HIF-2α, leading to the activation of migration/invasion and stem-cell related genes to maintain invasive and self-renewal capacity of tumor cells.
Paper: HAF drives the switch of HIF-1α to HIF-2α by activating the NF-κB pathway, leading to malignant behavior of T24 bladder cancer cells. ZHENFENG GUAN, et al. Int J Oncol. 2014 Feb;44(2):393-402. PMC3898811, F7
Pathway figure: Schematic diagram as summary of the present investigation
